# Sirt1 (sirtuin 1)

Organism: Rattus norvegicus
Source: PhosphoSitePlus regulatory sites

Modified sites with a known effect (1):
- K725 sumoylation: VNEAIAMkQELTDVN | function: sumoylation; molecular association, regulation | process: autophagy, inhibited | protein binding: SUMO1 (disrupted); FAT10 (disrupted) | note: FAT10 regulates autophagy as a cardiac protector; FAT10 inhibits autophagy by inhibiting SIRT1 SUMOYylation | PMID 33307094

Protein type: Apoptosis; DEACETYLASE; Deacetylase; EC 3.5.1.-; Nuclear receptor co-regulator
UniProt: NP_001401888
